Pyrimidine metabolism in Xylella fastidiosa
Subsystem of Oliveira2022 - GSM Model of the Xylella fastidiosa’s_iMS508 (BioModels MODEL2205020002), a genome-scale metabolic model of Xylella fastidiosa. It holds 36 reactions and 22 genes.

1. UDP-glucose+H2O=>UMP+D-Glucose1-phosphate, EC 3.6.1.9, 3.6.1.8, 3.6.1.45
   H2O + UDP-glucose → D-Glucose 1-phosphate + UMP  (cytoplasmic)
   Genes: B9J09_RS00820 or B9J09_RS09080

2. ATP+UMP<=>ADP+UDP, EC 2.7.4.4, 2.7.4.22, 2.7.4.14
   ATP + UMP ⇌ UDP + ADP  (cytoplasmic)
   Genes: B9J09_RS09370

3. UMP+H2O=>Uridine+Orthophosphate, EC 3.1.3.5
   UMP + H2O → Uridine + Orthophosphate  (cytoplasmic)
   Genes: B9J09_RS10210 or B9J09_RS04440

4. CMP+H2O=>Cytosine+D-Ribose5-phosphate, EC 3.2.2.10
   H2O + CMP → D-Ribose 5-phosphate + Cytosine  (cytoplasmic)
   Genes: B9J09_RS02050

5. 2'-Deoxy-5-hydroxymethylcytidine-5'-diphosphate+ATP=>2'-Deoxy-5-hydroxymethylcytidine-5'-triphosphate+ADP, EC 2.7.4.6
   2\'-Deoxy-5-hydroxymethylcytidine-5\'-diphosphate + ATP → ADP + 2\'-Deoxy-5-hydroxymethylcytidine-5\'-triphosphate  (cytoplasmic)
   Genes: ndk [B9J09_RS01995]

6. 3-Hydroxypropanoate+NADP+<=>3-Oxopropanoate+NADPH+H+, EC 1.1.1.298
   3-Hydroxypropanoate + NADP+ ⇌ NADPH + 3-Oxopropanoate + H+  (cytoplasmic)
   Genes: B9J09_RS00620

7. ATP+UDP<=>ADP+UTP, EC 2.7.4.6
   UDP + ATP ⇌ ADP + UTP  (cytoplasmic)
   Genes: ndk [B9J09_RS01995]

8. ATP+UTP+L-Glutamine+H2O=>ADP+Orthophosphate+CTP+L-Glutamate, EC 6.3.4.2
   L-Glutamine + UTP + ATP + H2O → CTP + ADP + Orthophosphate + L-Glutamate  (cytoplasmic)
   Genes: B9J09_RS08285

9. ATP+CDP<=>ADP+CTP, EC 2.7.4.6
   ATP + CDP ⇌ CTP + ADP  (cytoplasmic)
   Genes: ndk [B9J09_RS01995]

10. CTP+H2O=>UTP+Ammonia, EC 3.5.4.13
   CTP + H2O → UTP + Ammonia  (cytoplasmic)
   Genes: B9J09_RS10660

11. UTP+H2O=>UMP+Diphosphate, EC 3.6.1.9, 3.6.1.8
   UTP + H2O → Diphosphate + UMP  (cytoplasmic)
   Genes: B9J09_RS00820 or B9J09_RS09080

12. ATP+UTP+Ammonia=>ADP+Orthophosphate+CTP, EC 6.3.4.2
   UTP + Ammonia + ATP → CTP + ADP + Orthophosphate  (cytoplasmic)
   Genes: B9J09_RS08285

13. CTP+H2O=>CMP+Diphosphate, EC 3.6.1.9, 3.6.1.8, 3.6.1.65
   CTP + H2O → Diphosphate + CMP  (cytoplasmic)
   Genes: B9J09_RS00820 or B9J09_RS09080

14. 2ATP+L-Glutamine+HCO3-+H2O+H+=>2ADP+Orthophosphate+L-Glutamate+Carbamoylphosphate, EC 6.3.5.5
   L-Glutamine + 2 ATP + H2O + HCO3- + H+ → 2 ADP + Orthophosphate + L-Glutamate + Carbamoyl phosphate  (cytoplasmic)
   Genes: B9J09_RS09160 and B9J09_RS09165

15. Carbamoylphosphate+L-Aspartate=>Orthophosphate+N-Carbamoyl-L-aspartate, EC 2.1.3.2
   L-Aspartate + Carbamoyl phosphate → N-Carbamoyl-L-aspartate + Orthophosphate  (cytoplasmic)
   Genes: B9J09_RS09160

16. (S)-Dihydroorotate+H2O<=>N-Carbamoyl-L-aspartate, EC 3.5.2.3
   H2O + (S)-Dihydroorotate ⇌ N-Carbamoyl-L-aspartate  (cytoplasmic)
   Genes: B9J09_RS09655

17. (S)-Dihydroorotate+Ubiquinone-8<=>Orotate+Ubiquinol-8, EC 1.3.5.2
   Ubiquinone-8 + (S)-Dihydroorotate ⇌ Orotate + Ubiquinol-8  (cytoplasmic)
   Genes: pyrD [B9J09_RS10975]

18. Orotidine5'-phosphate+Diphosphate<=>Orotate+5-Phospho-alpha-D-ribose1-diphosphate, EC 2.4.2.10
   Diphosphate + Orotidine 5\'-phosphate ⇌ Orotate + 5-Phospho-alpha-D-ribose 1-diphosphate  (cytoplasmic)
   Genes: B9J09_RS00660

19. ATP+dCMP=>ADP+dCDP, EC 2.7.4.25, 2.7.4.14
   dCMP + ATP → ADP + dCDP  (cytoplasmic)
   Genes: cmk [B9J09_RS02865]

20. ATP+dCDP<=>ADP+dCTP, EC 2.7.4.6
   ATP + dCDP ⇌ dCTP + ADP  (cytoplasmic)
   Genes: ndk [B9J09_RS01995]

21. dCTP+H2O=>dUTP+Ammonia, EC 3.5.4.13
   dCTP + H2O → dUTP + Ammonia  (cytoplasmic)
   Genes: B9J09_RS10660

22. dUTP+H2O=>dUMP+Diphosphate, EC 3.6.1.23
   dUTP + H2O → dUMP + Diphosphate  (cytoplasmic)
   Genes: dut [B9J09_RS00645]

23. dUMP+H2O=>Deoxyuridine+Orthophosphate, EC 3.1.3.89, 3.1.3.5
   dUMP + H2O → Deoxyuridine + Orthophosphate  (cytoplasmic)
   Genes: B9J09_RS10210 or B9J09_RS04440

24. ATP+dUMP<=>ADP+dUDP, EC 2.7.4.4, 2.7.4.9
   dUMP + ATP ⇌ dUDP + ADP  (cytoplasmic)
   Genes: tmk [B9J09_RS02280]

25. ATP+dUDP<=>ADP+dUTP, EC 2.7.4.6
   dUDP + ATP ⇌ dUTP + ADP  (cytoplasmic)
   Genes: ndk [B9J09_RS01995]

26. dUMP+5,10-Methylenetetrahydrofolate=>Dihydrofolate+dTMP, EC 2.1.1.45
   5,10-Methylenetetrahydrofolate + dUMP → dTMP + Dihydrofolate  (cytoplasmic)
   Genes: B9J09_RS03345

27. dTMP+H2O=>Thymidine+Orthophosphate, EC 3.1.3.89, 3.1.3.35, 3.1.3.5
   dTMP + H2O → Thymidine + Orthophosphate  (cytoplasmic)
   Genes: B9J09_RS04440 or B9J09_RS10210

28. dTTP+H2O<=>dTMP+Diphosphate, EC 3.6.1.9
   dTTP + H2O ⇌ dTMP + Diphosphate  (cytoplasmic)
   Genes: B9J09_RS09080

29. ATP+dTMP=>ADP+dTDP, EC 2.7.4.9, 2.7.4.12
   dTMP + ATP → ADP + dTDP  (cytoplasmic)
   Genes: tmk [B9J09_RS02280]

30. ATP+dTDP=>ADP+dTTP, EC 2.7.4.6
   ATP + dTDP → dTTP + ADP  (cytoplasmic)
   Genes: ndk [B9J09_RS01995]

31. Orotidine5'-phosphate=>UMP+CO2, EC 4.1.1.23
   Orotidine 5\'-phosphate → CO2 + UMP  (cytoplasmic)
   Genes: B9J09_RS00145

32. CMP+H2O=>Cytidine+Orthophosphate, EC 3.1.3.91, 3.1.3.5
   H2O + CMP → Cytidine + Orthophosphate  (cytoplasmic)
   Genes: B9J09_RS10210 or B9J09_RS04440

33. Thioredoxin+UDP=>dUDP+Thioredoxindisulfide+H2O, EC 1.17.4.1
   UDP + Thioredoxin → dUDP + Thioredoxin disulfide + H2O  (cytoplasmic)
   Genes: B9J09_RS08730 and B9J09_RS08735

34. ATP+CMP<=>ADP+CDP, EC 2.7.4.25, 2.7.4.14
   ATP + CMP ⇌ ADP + CDP  (cytoplasmic)
   Genes: cmk [B9J09_RS02865]

35. Thioredoxin+CDP=>dCDP+Thioredoxindisulfide+H2O, EC 1.17.4.1
   Thioredoxin + CDP → Thioredoxin disulfide + H2O + dCDP  (cytoplasmic)
   Genes: B9J09_RS08730 and B9J09_RS08735

36. dCMP+H2O=>Deoxycytidine+Orthophosphate, EC 3.1.3.89, 3.1.3.5
   dCMP + H2O → Orthophosphate + Deoxycytidine  (cytoplasmic)
   Genes: B9J09_RS10210 or B9J09_RS04440

Genes: B9J09_RS10210, B9J09_RS04440, B9J09_RS09370, B9J09_RS00820, B9J09_RS09080, B9J09_RS02050, ndk, B9J09_RS08285, B9J09_RS00620, dut, B9J09_RS10660, B9J09_RS09160, B9J09_RS09165, pyrD, cmk, B9J09_RS00145, B9J09_RS09655, tmk, B9J09_RS08730, B9J09_RS08735, B9J09_RS03345, B9J09_RS00660